CERNA2 (Homo sapiens): relations recorded in Comparative Toxicogenomics Database

CERNA2 is affected by aristolochic acid A [PMID 33212167]; sodium arsenite [PMID 34032870].